Oxygen (part 9 of 15)
Homo sapiens, Comparative Toxicogenomics Database, MeSH D010100

- Quercetin inhibits the reaction [Oxygen deficiency results in increased activity of and results in increased localization of PRKCD protein] (PMID 11424089)
- Tetradecanoylphorbol Acetate inhibits the reaction [Oxygen deficiency results in increased activity of and results in increased localization of PRKCD protein] (PMID 11424089)
- Wortmannin inhibits the reaction [Oxygen deficiency results in increased activity of and results in increased localization of PRKCD protein] (PMID 11424089)
- 2-(2-amino-3-methoxyphenyl)-4H-1-benzopyran-4-one inhibits the reaction [Oxygen deficiency results in increased expression of PRNP mRNA] (PMID 17387271)
- Butyric Acid inhibits the reaction [Oxygen deficiency results in increased expression of PROM1 protein] (PMID 26305601)
- Oxygen inhibits the reaction [Oxygen deficiency results in increased expression of PROM1 protein] (PMID 18985161)
- PTEN protein inhibits the reaction [2-(2-amino-3-methoxyphenyl)-4H-1-benzopyran-4-one inhibits the reaction [Oxygen deficiency results in increased expression of SLC2A1 protein]] (PMID 19808899)
- PTEN protein inhibits the reaction [2-(4-morpholinyl)-8-phenyl-4H-1-benzopyran-4-one inhibits the reaction [Oxygen deficiency results in increased expression of SLC2A1 protein]] (PMID 19808899)
- PTEN protein results in decreased susceptibility to Oxygen deficiency (PMID 21994956)
- [Oxygen deficiency results in increased expression of PTGES protein] which results in increased chemical synthesis of Dinoprostone (PMID 20042640)
- [Oxygen deficiency co-treated with Catechin] results in increased expression of PTGS2 mRNA (PMID 35883890)
- [Oxygen deficiency co-treated with Glucose deficiency] inhibits the reaction [Vehicle Emissions results in increased expression of PTGS2 protein] (PMID 28400208)
- bellidifolin inhibits the reaction [[Oxygen deficiency co-treated with Glucose deficiency] results in increased expression of PYCARD protein] (PMID 37127800)
- [Oxygen deficiency co-treated with Glucose deficiency] results in increased expression of PYCARD protein (PMID 37127800)
- [Oxygen co-treated with Ozone co-treated with Cannabidiol] results in decreased expression of RAC1 mRNA (PMID 32992648)
- [Oxygen co-treated with Ozone] results in decreased expression of RAC1 mRNA (PMID 32992648)
- pyrrolidine dithiocarbamic acid inhibits the reaction [RAC1 protein inhibits the reaction [Oxygen deficiency results in increased expression of SERPINE1 mRNA]] (PMID 12719791)
- RAC1 protein inhibits the reaction [Oxygen deficiency results in increased expression of SERPINE1 mRNA] (PMID 12719791)
- RAC1 protein inhibits the reaction [Oxygen deficiency results in increased expression of SERPINE1 protein] (PMID 12719791)
- [Oxygen co-treated with Ozone co-treated with Cannabidiol] results in decreased expression of RAF1 mRNA (PMID 32992648)
- [Oxygen co-treated with Ozone] results in decreased expression of RAF1 mRNA (PMID 32992648)
- diallyl trisulfide inhibits the reaction [[Oxygen deficiency co-treated with Oxygen] results in increased expression of RBP1 protein] (PMID 28157488)
- [Oxygen deficiency co-treated with Oxygen] results in increased expression of RBP1 protein (PMID 28157488)
- 3,5-bis(2-fluorobenzylidene)piperidin-4-one inhibits the reaction [Oxygen deficiency results in increased expression of REL mRNA] (PMID 23452621)
- Curcumin inhibits the reaction [Oxygen deficiency results in increased expression of REL mRNA] (PMID 23452621)
- Genistein inhibits the reaction [Oxygen deficiency results in increased expression of REL mRNA] (PMID 23452621)
- [Oxygen co-treated with Ozone co-treated with Cannabidiol] results in decreased expression of REL mRNA (PMID 32992648)
- [Oxygen co-treated with Ozone] results in decreased expression of REL mRNA (PMID 32992648)
- Plant Extracts inhibits the reaction [Oxygen deficiency results in increased expression of REL mRNA] (PMID 23452621)
- Resveratrol inhibits the reaction [Oxygen deficiency results in increased expression of REL mRNA] (PMID 23452621)
- 3,5-bis(2-fluorobenzylidene)piperidin-4-one inhibits the reaction [Oxygen deficiency affects the localization of RELA protein] (PMID 23452621)
- 3,5-bis(2-fluorobenzylidene)piperidin-4-one inhibits the reaction [Oxygen deficiency results in increased expression of RELA mRNA] (PMID 23452621)
- alpha-cyano-(3,4-dihydroxy)-N-benzylcinnamide promotes the reaction [Folic Acid inhibits the reaction [Oxygen deficiency results in increased expression of RELA protein]] (PMID 29685624)
- [Ascorbic Acid co-treated with alpha-Tocopherol co-treated with ferulic acid] inhibits the reaction [[Ozone co-treated with Oxygen] results in increased localization of RELA protein] (PMID 26270818)
- Curcumin inhibits the reaction [Oxygen deficiency affects the localization of RELA protein] (PMID 23452621)
- Curcumin inhibits the reaction [Oxygen deficiency results in increased expression of RELA mRNA] (PMID 23452621)
- Folic Acid inhibits the reaction [Oxygen deficiency results in increased expression of RELA protein] (PMID 29685624)
- Genistein inhibits the reaction [Oxygen deficiency affects the localization of RELA protein] (PMID 23452621)
- Genistein inhibits the reaction [Oxygen deficiency results in increased expression of RELA mRNA] (PMID 23452621)
- manganese(III)-tetrakis(4-benzoic acid)porphyrin inhibits the reaction [RELA protein affects the susceptibility to Oxygen deficiency] (PMID 17671207)
- [Ozone co-treated with Oxygen] results in increased localization of RELA protein (PMID 26270818)
- Plant Extracts inhibits the reaction [Oxygen deficiency affects the localization of RELA protein] (PMID 23452621)
- Plant Extracts inhibits the reaction [Oxygen deficiency results in increased expression of RELA mRNA] (PMID 23452621)
- RELA protein affects the susceptibility to Oxygen deficiency (PMID 17671207)
- Resveratrol inhibits the reaction [Oxygen deficiency affects the localization of RELA protein] (PMID 23452621)
- Resveratrol inhibits the reaction [Oxygen deficiency results in increased expression of RELA mRNA] (PMID 23452621)
- Rosiglitazone inhibits the reaction [Oxygen deficiency affects the localization of RELA protein] (PMID 21926265)
- 3,5-bis(2-fluorobenzylidene)piperidin-4-one inhibits the reaction [Oxygen deficiency results in increased expression of RELB mRNA] (PMID 23452621)
- Curcumin inhibits the reaction [Oxygen deficiency results in increased expression of RELB mRNA] (PMID 23452621)
- Genistein inhibits the reaction [Oxygen deficiency results in increased expression of RELB mRNA] (PMID 23452621)
- [Oxygen co-treated with Ozone co-treated with Cannabidiol] results in decreased expression of RELB mRNA (PMID 32992648)
- [Oxygen co-treated with Ozone] inhibits the reaction [Cannabidiol results in increased expression of RELB mRNA] (PMID 32992648)
- [Oxygen co-treated with Ozone] results in decreased expression of RELB mRNA (PMID 32992648)
- Plant Extracts inhibits the reaction [Oxygen deficiency results in increased expression of RELB mRNA] (PMID 23452621)
- Resveratrol inhibits the reaction [Oxygen deficiency results in increased expression of RELB mRNA] (PMID 23452621)
- 1,2-Dihydroxybenzene-3,5-Disulfonic Acid Disodium Salt inhibits the reaction [Oxygen results in increased activity of RHOA protein] (PMID 21439370)
- Cannabidiol promotes the reaction [[Oxygen co-treated with Ozone] results in decreased expression of RHOA mRNA] (PMID 32992648)
- [Oxygen co-treated with Ozone] promotes the reaction [Cannabidiol results in decreased expression of RHOA mRNA] (PMID 32992648)
- [Oxygen co-treated with Ozone] results in decreased expression of RHOA mRNA (PMID 32992648)
- 3,5-bis(2-fluorobenzylidene)piperidin-4-one inhibits the reaction [Oxygen deficiency results in increased expression of RIPK1 mRNA] (PMID 23452621)
- Curcumin inhibits the reaction [Oxygen deficiency results in increased expression of RIPK1 mRNA] (PMID 23452621)
- Genistein inhibits the reaction [Oxygen deficiency results in increased expression of RIPK1 mRNA] (PMID 23452621)
- Plant Extracts inhibits the reaction [Oxygen deficiency results in increased expression of RIPK1 mRNA] (PMID 23452621)
- Resveratrol inhibits the reaction [Oxygen deficiency results in increased expression of RIPK1 mRNA] (PMID 23452621)
- 2-(1H-indazol-4-yl)-6-(4-methanesulfonylpiperazin-1-ylmethyl)-4-morpholin-4-ylthieno(3,2-d)pyrimidine affects the reaction [Oxygen deficiency results in increased phosphorylation of RPS6 protein] (PMID 23036488)
- [Oxygen deficiency results in increased phosphorylation of RPS6 protein] which affects the susceptibility to 2-(1H-indazol-4-yl)-6-(4-methanesulfonylpiperazin-1-ylmethyl)-4-morpholin-4-ylthieno(3,2-d)pyrimidine (PMID 23036488)
- Curcumin analog inhibits the reaction [Oxygen deficiency results in increased phosphorylation of RPS6KB1 protein] (PMID 20554536)
- [dictamnine co-treated with Oxygen deficiency] results in decreased phosphorylation of RPS6KB1 protein (PMID 30266538)
- [Digitoxin co-treated with Oxygen deficiency] results in decreased phosphorylation of RPS6KB1 protein (PMID 34717917)
- shikonin promotes the reaction [Oxygen deficiency results in decreased phosphorylation of RPS6KB1 protein] (PMID 28684144)
- [Sirolimus co-treated with Oxygen deficiency] results in decreased phosphorylation of RPS6KB1 protein (PMID 34717917)
- 1-cyclopropyl-4-(4-((5-methyl-3-(3-(4-(trifluoromethoxy)phenyl)-1,2,4-oxadiazol-5-yl)-1H-pyrazol-1-yl)methyl)pyridin-2-yl)piperazine inhibits the reaction [Oxygen deficiency results in increased expression of RRAGD mRNA] (PMID 24403227)
- 3,5-bis(2-fluorobenzylidene)piperidin-4-one inhibits the reaction [Oxygen deficiency results in increased expression of SELL mRNA] (PMID 23452621)
- Curcumin inhibits the reaction [Oxygen deficiency results in increased expression of SELL mRNA] (PMID 23452621)
- Genistein inhibits the reaction [Oxygen deficiency results in increased expression of SELL mRNA] (PMID 23452621)
- Plant Extracts inhibits the reaction [Oxygen deficiency results in increased expression of SELL mRNA] (PMID 23452621)
- Resveratrol inhibits the reaction [Oxygen deficiency results in increased expression of SELL mRNA] (PMID 23452621)
- [cobaltous chloride results in decreased abundance of Oxygen] which results in decreased expression of SENP1 protein (PMID 38727079)
- SENP1 protein affects the reaction [Oxygen deficiency results in increased expression of VWF protein] (PMID 31953908)
- Oxygen deficiency affects the reaction [UCHL1 protein affects the reaction [TGFB1 protein results in increased expression of SERPINE1 mRNA]] (PMID 32371398)
- Oxygen deficiency inhibits the reaction [sodium arsenite results in increased expression of SERPINE1 protein] (PMID 27286880)
- pyrrolidine dithiocarbamic acid promotes the reaction [Oxygen deficiency results in increased expression of SERPINE1 mRNA] (PMID 12719791)
- sodium arsenite inhibits the reaction [Oxygen deficiency results in increased expression of SERPINE1 protein] (PMID 27286880)
- SB 203580 inhibits the reaction [Oxygen deficiency results in increased expression of SERPINH1 mRNA] (PMID 13679210)
- Niacinamide promotes the reaction [[Oxygen deficiency co-treated with Oxygen] results in increased expression of SHC1 protein] (PMID 24557422)
- [Oxygen deficiency co-treated with Oxygen] results in increased expression of SHC1 protein (PMID 24557422)
- Resveratrol inhibits the reaction [[Oxygen deficiency co-treated with Oxygen] results in increased expression of SHC1 protein] (PMID 24557422)
- salvin inhibits the reaction [[Oxygen deficiency co-treated with Oxygen] results in increased expression of SHC1 protein] (PMID 24557422)
- SIRT1 mutant form promotes the reaction [[Oxygen deficiency co-treated with Oxygen] results in increased expression of SHC1 protein] (PMID 24557422)
- icariin inhibits the reaction [[Oxygen co-treated with Oxygen deficiency] results in decreased expression of SIRT1 protein] (PMID 25472572)
- Niacinamide inhibits the reaction [icariin inhibits the reaction [[Oxygen co-treated with Oxygen deficiency] results in decreased expression of SIRT1 protein]] (PMID 25472572)
- Niacinamide inhibits the reaction [salvin inhibits the reaction [[Oxygen deficiency co-treated with Oxygen] results in decreased expression of SIRT1 protein]] (PMID 24557422)
- Niacinamide promotes the reaction [[Oxygen deficiency co-treated with Oxygen] results in decreased expression of SIRT1 protein] (PMID 24557422)
- [Oxygen co-treated with Oxygen deficiency] results in decreased expression of SIRT1 protein (PMID 25472572)
- [Oxygen deficiency co-treated with Oxygen] results in decreased expression of SIRT1 protein (PMID 24557422)
- Resveratrol inhibits the reaction [[Oxygen co-treated with Oxygen deficiency] results in decreased expression of SIRT1 protein] (PMID 25472572)
- Resveratrol inhibits the reaction [[Oxygen deficiency co-treated with Oxygen] results in decreased expression of SIRT1 protein] (PMID 24557422)
- salvin inhibits the reaction [[Oxygen deficiency co-treated with Oxygen] results in decreased expression of SIRT1 protein] (PMID 24557422)
- SIRT1 mutant form promotes the reaction [[Oxygen co-treated with Oxygen deficiency] results in decreased expression of SOD2 protein] (PMID 25472572)
- SIRT1 mutant form promotes the reaction [[Oxygen deficiency co-treated with Oxygen] results in decreased expression of SOD2 protein] (PMID 24557422)
- SIRT1 protein affects the susceptibility to Oxygen deficiency (PMID 22245592)
- [Glucose deficiency co-treated with Oxygen deficiency] results in increased expression of SLC11A2 mRNA alternative form (PMID 22666436)
- [Glucose deficiency co-treated with Oxygen deficiency] results in increased expression of SLC11A2 protein alternative form (PMID 22666436)
- bruceine D affects the reaction [Oxygen deficiency affects the expression of SLC16A3 protein] (PMID 34900531)
- 2-(2-amino-3-methoxyphenyl)-4H-1-benzopyran-4-one inhibits the reaction [Oxygen deficiency results in increased expression of SLC2A1 protein] (PMID 19808899)
- 2-(4-morpholinyl)-8-phenyl-4H-1-benzopyran-4-one inhibits the reaction [Oxygen deficiency results in increased expression of SLC2A1 protein] (PMID 19808899)
- 4'-O-methylalpinumisoflavone inhibits the reaction [Oxygen deficiency results in increased expression of SLC2A1 mRNA] (PMID 19091749)
- annonacin inhibits the reaction [Oxygen deficiency results in increased expression of SLC2A1 mRNA] (PMID 20423107)
- bruceine D affects the reaction [Oxygen deficiency affects the expression of SLC2A1 protein] (PMID 34900531)
- [Cisplatin co-treated with eprenetapopt] promotes the reaction [Oxygen deficiency results in increased expression of SLC2A1 mRNA] (PMID 29690507)
- [cobaltous chloride results in decreased abundance of Oxygen] which results in increased expression of SLC2A1 protein (PMID 17442736)
- [Deferoxamine results in decreased abundance of Oxygen] which results in increased expression of SLC2A1 protein (PMID 17442736)
- dihydrotanshinone I inhibits the reaction [Oxygen deficiency results in increased expression of SLC2A1 protein] (PMID 26282490)
- eprenetapopt promotes the reaction [Oxygen deficiency results in increased expression of SLC2A1 mRNA] (PMID 29690507)
- genipin inhibits the reaction [Oxygen deficiency results in increased expression of SLC2A1 mRNA] (PMID 29630948)
- Minocycline inhibits the reaction [Oxygen deficiency results in increased expression of SLC2A1 mRNA] (PMID 24292262)
- mycothiazole inhibits the reaction [Oxygen deficiency results in increased expression of SLC2A1 mRNA] (PMID 20637638)
- Oxygen deficiency inhibits the reaction [Cisplatin results in decreased expression of SLC2A1 mRNA] (PMID 29690507)
- Polyphenols inhibits the reaction [Oxygen deficiency results in increased expression of SLC2A1 mRNA] (PMID 22279137)
- Propolis inhibits the reaction [Oxygen deficiency results in increased expression of SLC2A1 mRNA] (PMID 22279137)
- Rotenone inhibits the reaction [Oxygen deficiency results in increased expression of SLC2A1 mRNA] (PMID 19091749)
- SLC2A1 protein results in decreased susceptibility to Oxygen deficiency (PMID 10780954)
- ST6GAL1 protein promotes the reaction [Oxygen deficiency results in increased expression of SLC2A1 mRNA] (PMID 29475939)
- [Apigenin co-treated with Oxygen deficiency] results in decreased expression of SLC2A3 mRNA (PMID 20153296)
- bruceine D affects the reaction [Oxygen deficiency affects the expression of SLC2A3 protein] (PMID 34900531)
- [fisetin co-treated with Oxygen deficiency] results in decreased expression of SLC2A3 mRNA (PMID 20153296)
- [Luteolin co-treated with Oxygen deficiency] results in decreased expression of SLC2A3 mRNA (PMID 20153296)
- ST6GAL1 protein promotes the reaction [Oxygen deficiency results in increased expression of SLC2A3 mRNA] (PMID 29475939)
- Chenodeoxycholic Acid promotes the reaction [Oxygen deficiency results in increased expression of SLC51A mRNA] (PMID 24703425)
- Oxygen deficiency promotes the reaction [Chenodeoxycholic Acid results in increased expression of SLC51A mRNA] (PMID 24703425)
- [cobaltous chloride results in decreased abundance of Oxygen] which results in increased expression of SLC7A11 mRNA (PMID 38727079)
- [cobaltous chloride results in decreased abundance of Oxygen] which results in increased expression of SLC7A11 protein (PMID 38727079)
- Oxygen inhibits the reaction [darinaparsin results in increased expression of SMPD1 mRNA] (PMID 22535156)
- 3-(5'-hydroxymethyl-2'-furyl)-1-benzylindazole inhibits the reaction [Oxygen deficiency results in increased expression of SNAI1 protein] (PMID 28574600)
- diallyl trisulfide inhibits the reaction [Oxygen deficiency results in increased expression of SNAI1 protein] (PMID 28574600)
- 3-(5'-hydroxymethyl-2'-furyl)-1-benzylindazole inhibits the reaction [Oxygen deficiency results in increased expression of SNAI2 protein] (PMID 28574600)
- diallyl trisulfide inhibits the reaction [Oxygen deficiency results in increased expression of SNAI2 protein] (PMID 28574600)
- dictamnine inhibits the reaction [Oxygen deficiency results in increased expression of SNAI2 protein] (PMID 30266538)
- [Tetrachlorodibenzodioxin co-treated with Oxygen deficiency] results in increased expression of SOCS3 mRNA (PMID 19578757)
- 2-(4-morpholinyl)-8-phenyl-4H-1-benzopyran-4-one inhibits the reaction [voacangine inhibits the reaction [Oxygen deficiency results in decreased expression of SOD1 protein]] (PMID 38666302)
- 2-(4-morpholinyl)-8-phenyl-4H-1-benzopyran-4-one promotes the reaction [Oxygen deficiency results in decreased expression of SOD1 protein] (PMID 38666302)
- [Oxygen deficiency co-treated with Glucose deficiency] results in decreased expression of SOD1 protein (PMID 28400208)
- SOD1 protein mutant form results in increased metabolism of Oxygen (PMID 29419416)
- SOD1 protein results in decreased susceptibility to Oxygen deficiency (PMID 11013122)
- voacangine inhibits the reaction [Oxygen deficiency results in decreased expression of SOD1 protein] (PMID 38666302)
- 3,5-bis(2-fluorobenzylidene)piperidin-4-one inhibits the reaction [Oxygen deficiency results in increased expression of SOD2 protein] (PMID 23452621)
- Curcumin inhibits the reaction [Oxygen deficiency results in increased expression of SOD2 protein] (PMID 23452621)
- Genistein inhibits the reaction [Oxygen deficiency results in increased expression of SOD2 protein] (PMID 23452621)
- icariin inhibits the reaction [[Oxygen co-treated with Oxygen deficiency] results in decreased expression of SOD2 protein] (PMID 25472572)
- Niacinamide promotes the reaction [[Oxygen co-treated with Oxygen deficiency] results in decreased expression of SOD2 protein] (PMID 25472572)
- [Oxygen co-treated with Oxygen deficiency] results in decreased expression of SOD2 protein (PMID 25472572)
- [Oxygen deficiency co-treated with Oxygen] results in decreased expression of SOD2 protein (PMID 24557422)
- Plant Extracts inhibits the reaction [Oxygen deficiency results in increased expression of SOD2 protein] (PMID 23452621)
- Resveratrol inhibits the reaction [[Oxygen co-treated with Oxygen deficiency] results in decreased expression of SOD2 protein] (PMID 25472572)
- Resveratrol inhibits the reaction [[Oxygen deficiency co-treated with Oxygen] results in decreased expression of SOD2 protein] (PMID 24557422)
- Resveratrol inhibits the reaction [Oxygen deficiency results in increased expression of SOD2 protein] (PMID 23452621)
- salvin inhibits the reaction [[Oxygen deficiency co-treated with Oxygen] results in decreased expression of SOD2 protein] (PMID 24557422)
- SOD2 protein results in decreased susceptibility to Oxygen (PMID 11306437)
- TXN protein promotes the reaction [Oxygen results in increased activity of SOD2 protein] (PMID 20812253)
- [Oxygen deficiency co-treated with Catechin] results in decreased expression of SOD3 mRNA (PMID 35883890)
- Oxygen deficiency results in increased expression of and results in increased secretion of SORL1 protein (PMID 23486467)
- [Oxygen co-treated with Ozone co-treated with Cannabidiol] results in decreased expression of SOS1 mRNA (PMID 32992648)
- [Oxygen co-treated with Ozone] results in decreased expression of SOS1 mRNA (PMID 32992648)
- 2-(4-morpholinyl)-8-phenyl-4H-1-benzopyran-4-one inhibits the reaction [Oxygen deficiency results in increased expression of SP1 protein] (PMID 17307335)
- 1-cyclopropyl-4-(4-((5-methyl-3-(3-(4-(trifluoromethoxy)phenyl)-1,2,4-oxadiazol-5-yl)-1H-pyrazol-1-yl)methyl)pyridin-2-yl)piperazine inhibits the reaction [Oxygen deficiency results in increased expression of SPRY1 mRNA] (PMID 24403227)
- [Chloroquine co-treated with Oxygen deficiency] results in increased expression of SQSTM1 protein (PMID 33203845)
- [Raloxifene Hydrochloride co-treated with Oxygen deficiency] results in increased expression of SQSTM1 protein (PMID 33203845)
- AG 1879 inhibits the reaction [Oxygen deficiency results in increased phosphorylation of and results in increased activity of SRC protein] (PMID 17671207)
- [Oxygen deficiency co-treated with Dasatinib] results in decreased phosphorylation of SRC protein (PMID 34717917)
- Oxygen deficiency results in increased phosphorylation of and results in increased activity of SRC protein (PMID 17671207)
- [FV-429 compound co-treated with Oxygen deficiency] affects the expression of SREBF1 protein (PMID 34648812)
- [FV-429 compound co-treated with Paclitaxel] inhibits the reaction [Oxygen deficiency results in increased expression of SREBF1 protein] (PMID 34648812)
- [Paclitaxel co-treated with FV-429 compound co-treated with Deferoxamine] promotes the reaction [Oxygen deficiency results in increased expression of SREBF1 protein] (PMID 34648812)
- [Paclitaxel co-treated with FV-429 compound] inhibits the reaction [Oxygen deficiency results in increased expression of SREBF1 mRNA] (PMID 34648812)
- [Paclitaxel co-treated with FV-429 compound] inhibits the reaction [Oxygen deficiency results in increased expression of SREBF1 protein] (PMID 34648812)
- [Oxygen deficiency co-treated with Catechin] results in decreased expression of SRXN1 mRNA (PMID 35883890)
- ST6GAL1 protein affects the reaction [Oxygen deficiency results in increased expression of VEGFA mRNA] (PMID 29475939)
- ST6GAL1 protein affects the susceptibility to Oxygen deficiency (PMID 29475939)
- alpha-cyano-(3,4-dihydroxy)-N-benzylcinnamide promotes the reaction [Folic Acid inhibits the reaction [Oxygen deficiency results in increased phosphorylation of STAT3 protein]] (PMID 29685624)
- Apigenin inhibits the reaction [Oxygen deficiency results in increased phosphorylation of STAT3 protein] (PMID 20153296)
- [Digitoxin co-treated with Oxygen deficiency] results in decreased expression of and results in decreased phosphorylation of STAT3 protein (PMID 34717917)
- fisetin inhibits the reaction [Oxygen deficiency results in increased phosphorylation of STAT3 protein] (PMID 20153296)
- Folic Acid inhibits the reaction [Oxygen deficiency results in increased phosphorylation of STAT3 protein] (PMID 29685624)
- galangin inhibits the reaction [Oxygen deficiency results in increased phosphorylation of STAT3 protein] (PMID 20153296)
- [Oxygen deficiency co-treated with alpha-cyano-(3,4-dihydroxy)-N-benzylcinnamide] results in decreased phosphorylation of STAT3 protein (PMID 34717917)
- Quercetin inhibits the reaction [Oxygen deficiency results in increased phosphorylation of STAT3 protein] (PMID 20153296)
- 1-cyclopropyl-4-(4-((5-methyl-3-(3-(4-(trifluoromethoxy)phenyl)-1,2,4-oxadiazol-5-yl)-1H-pyrazol-1-yl)methyl)pyridin-2-yl)piperazine inhibits the reaction [Oxygen deficiency results in increased expression of STC2 mRNA] (PMID 24403227)
- Decitabine promotes the reaction [Oxygen deficiency results in increased expression of STC2 mRNA] (PMID 18394600)
- [Acetaminophen co-treated with Oxygen deficiency] results in decreased expression of SULT1A1 mRNA (PMID 33811995)
- [Aflatoxin B1 co-treated with Oxygen deficiency] results in decreased expression of SULT1A1 mRNA (PMID 33811995)
- [Methylcholanthrene co-treated with Oxygen deficiency] results in decreased expression of SULT1A1 mRNA (PMID 33811995)
- [Tetrachlorodibenzodioxin co-treated with Oxygen deficiency] results in decreased expression of SULT1A1 mRNA (PMID 33811995)
- [Acetaminophen co-treated with Oxygen deficiency] results in decreased expression of SULT1E1 mRNA (PMID 33811995)
- [Aflatoxin B1 co-treated with Oxygen deficiency] results in decreased expression of SULT1E1 mRNA (PMID 33811995)
- [Acetaminophen co-treated with Oxygen deficiency] results in decreased expression of SULT2A1 mRNA (PMID 33811995)
- [Aflatoxin B1 co-treated with Oxygen deficiency] results in decreased expression of SULT2A1 mRNA (PMID 33811995)
- Oxygen deficiency inhibits the reaction [Acetaminophen results in increased expression of SULT2A1 mRNA] (PMID 33811995)
- Oxygen deficiency promotes the reaction [Tetrachlorodibenzodioxin results in increased expression of SULT2A1 mRNA] (PMID 33811995)
- [cobaltous chloride results in decreased abundance of Oxygen] which results in increased expression of SUMO1 protein (PMID 38727079)
- Oxygen deficiency inhibits the reaction [darinaparsin results in increased expression of TAGLN mRNA] (PMID 22535156)
- TARDBP protein mutant form results in increased metabolism of Oxygen (PMID 29419416)
- 3,5-bis(2-fluorobenzylidene)piperidin-4-one inhibits the reaction [Oxygen deficiency results in increased expression of TBK1 mRNA] (PMID 23452621)
- Curcumin inhibits the reaction [Oxygen deficiency results in increased expression of TBK1 mRNA] (PMID 23452621)
- Genistein inhibits the reaction [Oxygen deficiency results in increased expression of TBK1 mRNA] (PMID 23452621)
- Plant Extracts inhibits the reaction [Oxygen deficiency results in increased expression of TBK1 mRNA] (PMID 23452621)
- Resveratrol inhibits the reaction [Oxygen deficiency results in increased expression of TBK1 mRNA] (PMID 23452621)
- 1-cyclopropyl-4-(4-((5-methyl-3-(3-(4-(trifluoromethoxy)phenyl)-1,2,4-oxadiazol-5-yl)-1H-pyrazol-1-yl)methyl)pyridin-2-yl)piperazine inhibits the reaction [Oxygen deficiency results in increased expression of TCP11L2 mRNA] (PMID 24403227)
- [cobaltous chloride results in decreased abundance of Oxygen] which results in increased expression of TFRC protein (PMID 17442736)
- [Deferoxamine results in decreased abundance of Oxygen] which results in increased expression of TFRC protein (PMID 17442736)
- pregna-4,17-diene-3,16-dione inhibits the reaction [Oxygen deficiency results in increased expression of TGFB1 protein] (PMID 35123992)
- 3,5-bis(2-fluorobenzylidene)piperidin-4-one inhibits the reaction [Oxygen deficiency results in increased expression of TICAM1 mRNA] (PMID 23452621)
- Curcumin inhibits the reaction [Oxygen deficiency results in increased expression of TICAM1 mRNA] (PMID 23452621)
- Genistein inhibits the reaction [Oxygen deficiency results in increased expression of TICAM1 mRNA] (PMID 23452621)
- Plant Extracts inhibits the reaction [Oxygen deficiency results in increased expression of TICAM1 mRNA] (PMID 23452621)
- Resveratrol inhibits the reaction [Oxygen deficiency results in increased expression of TICAM1 mRNA] (PMID 23452621)
- 3,5-bis(2-fluorobenzylidene)piperidin-4-one inhibits the reaction [Oxygen deficiency results in increased expression of TICAM2 mRNA] (PMID 23452621)
- Curcumin inhibits the reaction [Oxygen deficiency results in increased expression of TICAM2 mRNA] (PMID 23452621)
- Plant Extracts inhibits the reaction [Oxygen deficiency results in increased expression of TICAM2 mRNA] (PMID 23452621)
